Automatic matches of the figure's words to Homo sapiens gene names (unchecked): IRS1, SETD7, INSR, CXCR4, PDGFRB, HOMER3, PDGFA, EGFR, NGFR, IKBKB, IL18, BCL6, TNFRSF25, GABARAPL3, TNFRSF11A, IL10RB, CREBBP, CCR9, PIK3CD, BMP7, IL13RA1, CCND1, IL10RA, PIAS2, PIAS4, SOCS1, IL1RAP

Caption: Interaction among several signaling pathways involved in susceptibility to Salmonella enteritidis infection. Color column from red to green represents the fold change (FC 4.0 to –3.6) of genes in S vs. C or S vs. R chickens. Red represents up-regulation and green represents down-regulation; yellow represents the pathway. The arrow represents direct activation.
Paper: Messenger RNA Sequencing and Pathway Analysis Provide Novel Insights Into the Susceptibility to Salmonella enteritidis Infection in Chickens. Peng Li, et al. Front Genet. 2018;9:256. PMC6055056, F5
Pathway figure: Signaling pathways involved in susceptibility to Salmonella enteritidis infection
